# Shwachman-Diamond syndrome
KEGG disease H00439
Category: Ribosomopathy

Shwachman-Diamond syndrome (SDS) is a rare autosomal recessive disease, mainly characterized by exocrine pancreatic insufficiency, hematological dysfunction and skeletal abnormalities. In most cases, SDS is associated with mutations in SBDS, a protein involved in maturation and export of the ribosomal 60S subunit.

[Genes]
(SDS1) SBDS (SBDS ribosome maturation factor)
(SDS2) EFL1 (elongation factor like GTPase 1)

[Pathways]
Ribosome biogenesis in eukaryotes (hsa03008)

[Drugs]
Sulfadiazine

[Parent group]
Other phagocyte defects
Disorders of innate immunity
Primary immunodeficiency disease

[Classification]
Human diseases in ICD-11 classification > 03 Diseases of the blood or blood-forming organs > Anaemias or other erythrocyte disorders > 3A70  Aplastic anaemia

[Cross-references]
ICD-11: 3A70.0
MeSH: C537330
OMIM: 260400 617941

[References]
Burroughs L et al. Shwachman-Diamond syndrome: a review of the clinical presentation, molecular pathogenesis, diagnosis, and treatment. Hematol Oncol Clin North Am 23:233-48 (2009) doi:10.1016/j.hoc.2009.01.007
Freed EF et al. When ribosomes go bad: diseases of ribosome biogenesis. Mol Biosyst 6:481-93 (2010) doi:10.1039/b919670f
Boocock GR et al. Mutations in SBDS are associated with Shwachman-Diamond syndrome. Nat Genet 33:97-101 (2003) PMID:12496757 [SBDS]
Stepensky P et al. Mutations in EFL1, an SBDS partner, are associated with infantile pancytopenia, exocrine pancreatic insufficiency and skeletal anomalies in aShwachman-Diamond like syndrome. J Med Genet 54:558-566 (2017) PMID:28331068 [EFL1]
